MIURA_W/G_TETRAPHYROLE-BINDING_DN
Arabidopsis thaliana, PlantGSEA

Down-Entity List : Down W vs G -tetraphyrole binding-Fold change >= 2.0 custom selection (Table S1 PubmedID:20400527)

Collection: Literature

Genes (17):
LHCA2, LHCB4.2, LHB1B1, CAB1, LHCA3, CAB3, LHCB4.1, LHCB6, LHCB5, LHCB2.2, CAB2, Lhca6, LHCA4, NPQ4, LHCB2.1, LHB1B2, LHCA1
